Anti-neuroinflammatory effects of Clinacanthus nutans leaf extract on metabolism elucidated through 1H NMR in correlation with cytokines microarray
The anti-neuroinflammatory effects of Clinacanthus nutans leaf extract on metabolism elucidated through 1H NMR in correlation with cytokines microarray. Amalina Ahmad Azam, et al. PLoS One. 2020;15(9):e0238503. PMC7489527, F6

All metabolites are written in blue, whereas purple texts are referred to as cytokines and chemokine. The black texts either represent protein receptor/transporter/complex, enzyme/co-enzyme, or neuro signaling mediator. The dashed arrows represent the signaling pathway and various coloured arrows for metabolic pathways. The metabolites which have been identified in the 1H NMR spectra are in blue line boxes, whereas the orange-coloured line boxes are for the 21 suggested biomarkers. The abbreviations for mediators; NO = nitric oxide, IL = interleukin, MCP = monocyte chemoattractant protein, enzymes/coenzymes; iNOs = inducible nitric oxide synthase, NADP+ = nicotinamide adenine dinucleotide phosphate, PKG/A = protein kinase G/A, cAMP/cGMP = cyclic nucleotide phosphodiesterases A/G protein kinase, protein receptors/translocators/complex; TLR = toll-like receptor, GLUT = glucose transporter, MCT = monocarboxylate transporter, NF-κβ = nuclear factor kappa light chain enhancer activated B cells, NMDA = N-methyl-D-aspartate, and GAT = GABA transporter. In the boxes, the up and down red arrows represent the increase and decrease of metabolites/cytokines and chemokine for LPS+CNE treated rats, where * indicates the significant difference of p<0.05 from the one-way ANOVA test, where # indicates the top four in OPLS analysis when compared to LPS+water treatment.

Candidate Homo sapiens genes, from OCR of the figure and alias matching: IL16, IFNG, IL4
